The immunological mechanisms by which OMVs induce antitumor immune activation
Bacterial Outer Membrane Vesicles in Potentiating Cancer Vaccines: Progress and Prospects. Jiabeini Zhang, et al. Adv Sci (Weinh). 2026 May;13(29). PMC13205634, F1

Schematic illustration of the immunological mechanisms by which OMVs induce antitumor immune activation. The surface PAMPs of OMVs are recognized by host PRRs, triggering endothelial cells to secrete IL‐8 and CXCL1 that recruit neutrophils. Activated neutrophils release TNF‐α and IL‐1β and form NETs that capture and expose antigens. Subsequently, macrophages engulf OMVs and activate the inflammasome pathway (NLRP3–Caspase‐1–IL‐1β), releasing IL‐1β and IL‐18 and polarizing from the M2 to proinflammatory M1 state. Concurrently, OMVs reprogram bone marrow–derived hematopoietic stem and progenitor cells (HSPCs) via the mTOR–HIF‐1α metabolic axis, inducing metabolic and epigenetic remodeling that supports trained immunity. This process establishes memory‐like innate immune responses, enabling monocyte–macrophage lineages to respond more robustly upon secondary stimulation. The development of trained immunity drives macrophage M1 polarization, and CXCL9/10 secretion by these cells promotes DC maturation and antigen presentation. Mature DCs activate both MHC‐I and MHC‐II pathways, facilitating cross‐presentation of exogenous antigens and the activation of CD4+ and CD8+ T cells. Overall, OMVs integrate innate immune activation, trained immunity formation, and adaptive immune amplification to construct a systemic immune network that markedly enhances the efficacy of tumor vaccines

Automatic matches of the figure's words to Homo sapiens gene names (unchecked): CXCL1, CXCL9, CD4, CD40, IFNG
